# CSNK1G2 (casein kinase 1 gamma 2)

Organism: Homo sapiens
Source: PhosphoSitePlus kinase-substrate dataset
Notation: residue and position, then seven residues on each side, with modifiable residues in lower case

Substrates (6):
- BECN1 (beclin 1): S409 kIEDtGGsGGSYSIK in APG6 (in vivo and in vitro); T406 EKGkIEDtGGsGGSY in APG6 (in vivo)
- CERT1 (ceramide transporter 1): S132 ssLRRHGsMVsLVsG (in vivo and in vitro)
- IRS4 (insulin receptor substrate 4): S859 KDAAsKPsGEGsFsK (in vivo and in vitro)
- LYN (LYN proto-oncogene, Src family tyrosine kinase): S13 SKGkDsLsDDGVDLk (in vivo)
- SMAD3 (SMAD family member 3): S418 LtQMGsPsIRCssVs (in vivo and in vitro)
- SNCA (synuclein alpha): T64 EktkEQVtNVGGAVV in Synuclein (in vivo)
